Data on one enzyme class from the literature (BRENDA) (part 3 of 3)
Reaction: Exonucleolytic cleavage (in the presence of ATP) in either 5'- to 3'- or 3'- to 5'-direction to yield 5'-phosphooligonucleotides

Molecular weight:
- 107000 Da (1 * 115000 + 1 * 107000 + 1 * 68000); Haemophilus influenzae [Telander Muskavitch 1981]
- 115000 Da (1 * 115000 + 1 * 107000 + 1 * 68000); Haemophilus influenzae [Telander Muskavitch 1981]
- 128000 Da (1 * 140000 + 1 * 128000, dissociation by boiling, SDS-PAGE); Escherichia coli [Telander Muskavitch 1981, Goldmark 1972]
- 130000 Da (1 * 140000 + 1 * 130000 + 1 * 65000, SDS-PAGE); Escherichia coli [Dykstra 1989, Boehmer 1991]
- 134000 Da (recB protein, amino acid analysis); Escherichia coli [Finch 1986b]
- 135000 Da (1 * 135000 + 1 * 141000, addA and addB gene encode two subunits of enzyme, the enzyme carries two homologous nuclease domains); Bacillus subtilis [Chedin 2002]
- 140000 Da (1 * 140000 + 1 * 128000, dissociation by boiling, SDS-PAGE); Escherichia coli [Telander Muskavitch 1981, Goldmark 1972]
- 140000 Da (1 * 140000 + 1 * 130000 + 1 * 65000, SDS-PAGE); Escherichia coli [Dykstra 1989, Boehmer 1991]
- 140000 Da (1 * 155000 + 1 * 140000, protease inhibitor phenylmethylsulfonyl flouride was added); Bacillus subtilis [Telander Muskavitch 1981]
- 141000 Da (1 * 135000 + 1 * 141000, addA and addB gene encode two subunits of enzyme, the enzyme carries two homologous nuclease domains); Bacillus subtilis [Chedin 2002]
- 155000 Da (1 * 155000 + 1 * 140000, protease inhibitor phenylmethylsulfonyl flouride was added); Bacillus subtilis [Telander Muskavitch 1981]
- 170000 Da (1 * 170000 + 1 * 60000, glycerol gradient sedimentation); Escherichia coli [Telander Muskavitch 1981]
- 220000 Da (sedimentation, calculated); Alcaligenes faecalis [Young 1981]
- 270000 Da; Bacillus subtilis, Escherichia coli [Telander Muskavitch 1981, Van Dorp 1975]
- 270000 Da (gel filtration, SDS-PAGE); Escherichia coli [Goldmark 1972, Palas 1990]
- 290000 Da; Haemophilus influenzae [Telander Muskavitch 1981]
- 300000 Da; Pseudomonas aeruginosa [Telander Muskavitch 1981]
- 308000 Da; Bacillus subtilis [Telander Muskavitch 1981]
- 308000 Da (gel filtration, SDS-PAGE); Bacillus subtilis [Doly 1981]
- 330000 Da; Escherichia coli [Chedin 2002]
- 330000 Da (gel filtration); Yersinia pestis, Vibrio cholerae, Pseudomonas aeruginosa, Shewanella putrefaciens, Pasteurella multocida, Vibrio vulnificus, Escherichia coli, Proteus mirabilis [Gurung 2020]
- 333000 Da (gel filtration, SDS-PAGE); Escherichia coli [Masterson 1992]
- 350000 Da; Escherichia coli [Telander Muskavitch 1981]
- 350000 Da (sedimentation, calculated); Escherichia coli [Oishi 1969]
- 42500 Da (1 * 81000 + 1 * 70000 + 1 * 62000 + 1 * 52500 + 1 * 42500, no addition of protease inhibitor); Bacillus subtilis [Telander Muskavitch 1981, Doly 1981]
- 450000 Da; Strongylocentrotus intermedius [Telander Muskavitch 1981]
- 52500 Da (1 * 81000 + 1 * 70000 + 1 * 62000 + 1 * 52500 + 1 * 42500, no addition of protease inhibitor); Bacillus subtilis [Telander Muskavitch 1981, Doly 1981]
- 58000 Da (recD protein, gel filtration, SDS-PAGE); Escherichia coli [Amundsen 1986]
- 60000 Da (1 * 170000 + 1 * 60000, glycerol gradient sedimentation); Escherichia coli [Telander Muskavitch 1981]
- 60000 Da (recD protein, sedimentation, SDS-PAGE); Escherichia coli [Palas 1990]
- 62000 Da (1 * 81000 + 1 * 70000 + 1 * 62000 + 1 * 52500 + 1 * 42500, no addition of protease inhibitor); Bacillus subtilis [Telander Muskavitch 1981, Doly 1981]
- 65000 Da (1 * 140000 + 1 * 130000 + 1 * 65000, SDS-PAGE); Escherichia coli [Dykstra 1989, Boehmer 1991]
- 655000 Da (recB protein, gel filtration, glycerol gradient centrifugation); Escherichia coli [Dykstra 1989]
- 66970 Da (alpha subunit, recD protein, amino acid analysis); Escherichia coli [Finch 1986a]
- 68000 Da (1 * 115000 + 1 * 107000 + 1 * 68000); Haemophilus influenzae [Telander Muskavitch 1981]
- 70000 Da (1 * 81000 + 1 * 70000 + 1 * 62000 + 1 * 52500 + 1 * 42500, no addition of protease inhibitor); Bacillus subtilis [Telander Muskavitch 1981, Doly 1981]
- 81000 Da (1 * 81000 + 1 * 70000 + 1 * 62000 + 1 * 52500 + 1 * 42500, no addition of protease inhibitor); Bacillus subtilis [Telander Muskavitch 1981, Doly 1981]
- 99000 Da (sedimentation, calculated); Saccharomyces cerevisiae [Burgers 1988]

pH optimum:
- 7 (assay at); Escherichia coli [Leung 2018]
- 7 (endonuclease activity); Escherichia coli [Goldmark 1972]
- 7.5 (assay at); Escherichia coli [Roberts 2011, Amundsen 2019]
- 7.5-9.5; Escherichia coli [Hoekstra 1980, Oishi 1969]
- 7.8; Saccharomyces cerevisiae [Burgers 1988]
- 9; Alcaligenes faecalis, Haemophilus influenzae, Bacillus subtilis, Escherichia coli, Mycolicibacterium smegmatis, Pseudomonas aeruginosa, Streptococcus pneumoniae, Bacillus cereus, Micrococcus luteus, Brevibacillus laterosporus [Telander Muskavitch 1981, Banfalvi 1983]
- 9 (exonuclease activity); Escherichia coli [Goldmark 1972]
- 9.2-9.5; Escherichia coli [Wright 1971]

pH range:
- 7-10; Escherichia coli [Banfalvi 1983]
- 7.5-9.5; Escherichia coli [Lehman 1971, Oishi 1969]

Temperature optimum:
- 30 °C (assay at); Escherichia coli [Van Dorp 1975]
- 37 °C (assay at); Escherichia coli [Goldmark 1972, Oishi 1969, Tanaka 1975, Eichler 1977, Dykstra 1989, Roberts 2011, Leung 2018, Amundsen 2019]

Temperature range:
- by altering the cultivation temperature (37°C) of the cells to a moderately lower range (20-34°C), dramatically reduces the linear DNA degradation activity of RecD; Escherichia coli [Seki 2008]
- 23-37 °C (The rate of unwinding in 1 mM ATP increases twofold when the temperature is raised from 23°C to 37°C.); Escherichia coli [Blanco 2001]
- 25-37 °C (15000 base pairs of DNA per min at 25°C); Escherichia coli [Roman 1989b]
- 25-37 °C (55800 base pairs of DNA per min at 37°C); Escherichia coli [Roman 1989b]
- 30-43 °C (pH 9.0, wild type, at 43°C fourfold higher activity than at 30°C); Escherichia coli [Kushner 1974]

Thermal stability:
- 42 °C (complete stable in presence of DNA for 40 min); Escherichia coli [Van Dorp 1975]
- 42 °C (faster inactivation in presence of ATP); Escherichia coli [Van Dorp 1975]

Stability:
- DNA stabilizes against thermal denaturation; Escherichia coli [Van Dorp 1975]
- RecBC enzyme more instable than the recBCD enzyme; Escherichia coli [Palas 1990]
- stable during purification except steps requiring salt elution; Escherichia coli [Dykstra 1989]

Storage:
- -20°C, purified enzyme RecBC, 1 year, 80% loss of activity; Escherichia coli [Palas 1990]
- -20°C, purified enzyme RecBCD, 1 year, 10%-20% loss of activity; Escherichia coli [Palas 1990]
- -20°C, purified enzyme, 1 month, 35% loss of activity; Escherichia coli [Dykstra 1989]
- -20°C, purified enzyme, 7 months, 80% loss of activity; Escherichia coli [Dykstra 1989]
- -70°C, purified enzyme, 6 weeks, 0% loss of activity; Escherichia coli [Dykstra 1989]
- 0°C, Tris, MgCl2, EDTA, mercaptoethanol, 1 d, 5-10% loss of activity; Escherichia coli [Oishi 1969]
- 4°C, RecC, stable for several months; Escherichia coli [Amundsen 2002]

Crystal structure:
- crystallisation of a Rec-B like nuclease by the sitting-drop vapour-diffusion method using polyethylene glycol 8000 as the precipitant. The crystals belong to the orthorhombic space group C222(1), with unit-cell parameters a = 81.5, b= 159.8, c = 100.8 A. There is a dimer in the asymmetric unit with its local twofold axis running parallel to the crystallographic twofold screw axis. The crystals diffract to about 2 A and a complete native data set is collected to 2.65 A resolution; Pyrococcus abyssi [Ren 2007]
- purified recombinant enzyme complex RecBCD bound with a DNA substrate (a 350 kDa complex) or ATP analogue ADPNP, mixing of 0.0015 ml of 5 mg/ml protein, and a 1.75fold excess of DNA, 2 mM ADPNP, and 4 mM MgCl2, in 20 mM Tris-HCl, pH 7.5, 50 mM NaCl, and 1 mM TCEP, with 0.03 ml of 0.1% detergent n-dodecyl beta-D-maltoside on ice, incubation at 4°C overnight, X-ray diffraction structure determination and analysis at 3.8 A resolution, molecular replacement and modelling using the crystal structure of RecBCD in complex with an extended DNA fork (PDB ID 3K70) as a template; Escherichia coli [Wilkinson 2016]
- vapour-diffusion hanging drop method, crystal structure of a complex of Escherichia coli RecBCD enzyme bound to ablunt-ended DNA hairpin; Escherichia coli [Singleton 2004]

Cloning:
- addA and addB; Bacillus subtilis [Chedin 2002]
- expression in Escherichia coli; Bacillus subtilis [Stahl 2001]
- fusion of the recBCD genes and expression in Escherichia coli; Escherichia coli [Boehmer 1991]
- genes recBCD, recombinant expression in Escherichia coli strain V2831; Escherichia coli [Amundsen 2019]
- genes recBCD, recombinant expression of His-tagged wild-type and mutant D1080A enzyme complexes from three plasmids, pETduet-His6-TEVsite-recBD1080A, pRSFduet-recC and pCDFduet-recD in a DrecBD in Escherichia coli; Escherichia coli [Wilkinson 2016]
- overexpression of RecBCD in Escherichia coli strain SCK387; Escherichia coli [Roberts 2011]
- recB protein; Escherichia coli [Finch 1986b]
- recC gene; Escherichia coli [Amundsen 2002]
- RecD overproduction prevents dissociation of RscBCD enzyme from DNA substrate and increases its processivity; Escherichia coli [Dermic 2006]
- recD protein; Escherichia coli [Finch 1986a, Amundsen 1986]

Purification:
- of the abc-modified recBCD protein; Escherichia coli [Eggleston 1993]
- of the mutant recB2109CD mutant; Escherichia coli [Eggleston 1993]
- of the recombinant proteins B, C and D; Escherichia coli [Boehmer 1991, Masterson 1992]
- partial; Escherichia coli, Micrococcus luteus, Saccharomyces cerevisiae [Wright 1971, Oishi 1969, Karu 1975, Dykstra 1989, Palitti 1979, Burgers 1988, Cerio-Ventura 1981]
- RecC, RecBC and RecBCD, RecBC1041 mutant; Escherichia coli [Amundsen 2002]
- recombinant His-tagged wild-type and mutant D1080A enzyme complexes from Escherichia coli by nickel affinity chromatography, heparin affinity chromatography, dialysis, and anion exchange chromatography; Escherichia coli [Wilkinson 2016]
- to homogeneity; Escherichia coli, Bacillus subtilis, Alcaligenes faecalis [Goldmark 1972, Van Dorp 1975, Eichler 1977, Doly 1981, Young 1981, Amundsen 1986, Palas 1990]
- wild-type and mutant enzyme; Escherichia coli [Amundsen 2000]
- wild-type and mutant enzymes of RecB subunit: D1067A and K1082Q; Escherichia coli [Wang 2000]

Application:
- AddA mutants that cannot bind or hydrolyze ATP are completely defective for DNA recombination; Bacillus subtilis [Chedin 2002]
- analysis (lack of enzyme increases transfection frequencies with linear DNA); Escherichia coli [Hoekstra 1980]
- analysis (no recombination in recB2109CD mutants); Escherichia coli [Eggleston 1993]
- analysis (possible role in genetic recombination); Escherichia coli [Hoekstra 1980, Oishi 1969, Kushner 1974, Eggleston 1993]
- analysis (recBCD inhibits recombination between closely related bacteria); Salmonella enterica subsp. enterica serovar Typhimurium, Salmonella enterica subsp. enterica serovar Typhi [Zahrt 1997]
- analysis (required for stability of plasmids); Escherichia coli [Bassett 1984]
- analysis cloning of palyndromic structures in the Physarum actin gene in E. coli lacking the recBC gene; Escherichia coli [Nader 1985]

Enzyme: EC 3.1.11.5: exodeoxyribonuclease V.
Names used:
- AddAB enzyme; Bacillus subtilis [Stahl 2001, Chedin 2002]
- exonuclease V; Escherichia coli [Seki 2008, Leung 2018]
- ExoV; Escherichia coli [Jockovich 2001, Chedin 2002]
- PAB2263; Pyrococcus abyssi [Ren 2007]
- RecB; Escherichia coli [Singleton 2004]
- RecB helicase-nuclease; Escherichia coli [Amundsen 2019]
- REcB30 protein (universal nuclease domain of REcBCD); Escherichia coli [Sun 2006]
- RecBCD; Escherichia coli, Yersinia pestis, Vibrio cholerae, Pseudomonas aeruginosa, Shewanella putrefaciens, Pasteurella multocida, Vibrio vulnificus, Proteus mirabilis [Wong 2006, Choi 2014, Leung 2018, Wilkinson 2016, Amundsen 2019, Gurung 2020]
- RecBCD DNase; Acinetobacter baylyi [Harms 2008]
- recBCD enzyme; Escherichia coli, Pseudomonas syringae [Dermic 2006, Ghatak 2006, Pavankumar 2010, Amundsen 2019]
- RecBCD exonuclease; Escherichia coli [Roberts 2011]
- RecBCD helicase-nuclease; Yersinia pestis, Vibrio cholerae, Pseudomonas aeruginosa, Shewanella putrefaciens, Pasteurella multocida, Vibrio vulnificus, Escherichia coli, Proteus mirabilis [Gurung 2020]
- RecBCD-type helicase-nuclease; Escherichia coli [Wilkinson 2016]
- RecD; Escherichia coli [Seki 2008]
- UPF0286 protein PYRAB01260; Pyrococcus abyssi [Ren 2007]

References:
[Bassett 1984] Bassett, C.L.; Kushner, S.R. Exonucleases I, III, and V are required for stability of ColE1-related plasmids in Escherichia coli (1984), J. Bacteriol., 157, 661-664.
[Lehman 1971] Lehman, I.R. Bacterial deoxyribonucleases (1971), The Enzymes, 3rd Ed. (Boyer, P. D. , ed. ), 4, 251-270.
[Hoekstra 1980] Hoekstra, W.P.; Bergmans, J.E.; Zuidweg, E.M. Role of recBC nuclease in Escherichia coli transformation (1980), J. Bacteriol., 143, 1031-1032.
[Telander Muskavitch 1981] Telander Muskavitch, K.M.; Linn, S. recBC-like enzymes:exonuclease V deoxyribonucleases (1981), The Enzymes, 3rd Ed. (Boyer, P. D. , ed. ), 14, 233-250.
[Goldmark 1972] Goldmark, P.J.; Linn, S. Purification and properties of the recBC DNase of Escherichia coli K-12 (1972), J. Biol. Chem., 247, 1849-1860.
[Wright 1971] Wright, M.; Buttin, G. The isolation and characterization from Escherichia coli of an adenosine triphosphate-dependent deoxyribonuclease directed by rec B, C genes (1971), J. Biol. Chem., 246, 6543-6555.
[Oishi 1969] Oishi, M. An ATP-dependent deoxyribonuclease from Escherichia coli with a possible role in genetic recombination (1969), Proc. Natl. Acad. Sci. USA, 64, 1292-1299.
[Kushner 1974] Kushner, S.R. Differential thermolability of exonuclease and endonuclease activities of the recBC nuclease isolated from thermosensitive recB and recC mutants (1974), J. Bacteriol., 120, 1219-1222.
[Tanaka 1975] Tanaka, J.; Sekiguchi, M. Action of exonuclease V (the recBC enzyme) on ultraviolet-irradiated DNA (1975), Biochim. Biophys. Acta, 383, 178-187.
[Van Dorp 1975] Van Dorp, B.; Benne, R.; Palitti, F. The ATP-dependent DNAase from Escherichia coli rorA: a nuclease with changed enzymatic properties (1975), Biochim. Biophys. Acta, 395, 446-454.
[Karu 1975] Karu, A.E.; Sakaki, Y.; Echols, H.; Linn, S. The gamma protein specified by bacteriophage gamma. Structure and inhibitory activity for the recBC enzyme of Escherichia coli (1975), J. Biol. Chem., 250, 7377-7387.
[Eichler 1977] Eichler, D.C.; Lehman, I.R. On the role of ATP in phosphodiester bond hydrolysis catalyzed by the recBC deoxyribonuclease of Escherichia coli (1977), J. Biol. Chem., 252, 499-503.
[Finch 1986a] Finch, P.W.; Storey, A.; Brown, K.; Brown, K.; Hickson, I.D.; Emmerson, P.T. Complete nucleotide sequence of recD, the structural gene for the alpha subunit of Exonuclease V of Escherichia coli (1986), Nucleic Acids Res., 14, 8583-8594.
[Finch 1986b] Finch, P.W.; Storey, A.; Chapman, K.E.; Hickson, I.D.; Emmerson, P.T. Complete nucleotide sequence of the Escherichia coli recB gene (1986), Nucleic Acids Res., 14, 8573-8582.
[Roman 1989b] Roman, L.J.; Kowalczykowski, S.C. Characterization of the helicase activity of the Escherichia coli RecBCD enzyme using a novel helicase assay (1989), Biochemistry, 28, 2863-2873.
[Dykstra 1989] Dykstra, C.C.; Palas, K.M.; Kushner, S.R. Purification and characterization of exonuclease V from Escherichia coli K-12 (1989), Cold Spring Harbor Symp. Quant. Biol., 49, 463-467.
[Palitti 1979] Palitti, F.; Vellante, A.; Cerio-Ventura, G.; Fasella, P.; Salerno, C. The kinetics of ATP-dependent exonuclease V from Micrococcus lysodeikticus. A Michaelian dependence on DNA concentration (1979), Eur. J. Biochem., 97, 147-153.
[Burgers 1988] Burgers, P.M.J.; Bauer, G.A.; Tam, L. Exonuclease V from Saccharomyces cerevisiae. A 5-3-deoxyribonuclease that produces dinucleotides in a sequential fashion (1988), J. Biol. Chem., 263, 8099-8105.
[Cerio-Ventura 1981] Cerio-Ventura, G.; Fossato, M.; Vellante, A.; Palitti, F.; Fasella, P.M.; Whitehead, E.P. ATP-dependent exonuclease V from Micrococcus luteus. The enzyme-DNA complex, the processive mechanism, and the role of ATP (1981), Biochim. Biophys. Acta, 652, 283-293.
[Doly 1981] Doly, J.; Le Roscouet, D.; Anagnostopoulos, C. Substrate specificity and adenosine triphosphatase activity of the ATP-dependent deoxyribonuclease of Bacillus subtilis (1981), Eur. J. Biochem., 114, 493-499.
[Young 1981] Young, D.B.; Rosamond, J. Studies on the mechanism of action of the ATP-dependent DNAase from Alcaligenes faecalis (1981), Eur. J. Biochem., 114, 285-292.
[Banfalvi 1983] Banfalvi, G.; Csuzi, S.; Antoni, F. Resolution and reconstitution of the rec BC deoxyribonuclease of Escherichia coli (1983), FEBS Lett., 164, 28-32.
[Nader 1985] Nader, W.F.; Edlind, T.D.; Huettermann, A.; Sauer, H.W. Cloning of Physarum actin sequences in an exonuclease-deficient bacterial host (1985), Proc. Natl. Acad. Sci. USA, 82, 2698-2702.
[Amundsen 1986] Amundsen, S.K.; Taylor, A.F.; Chaudhury, A.M.; Smith, G.R. recD: the gene for an essential third subunit of exonuclease V (1986), Proc. Natl. Acad. Sci. USA, 83, 5558-5562.
[Palas 1990] Palas, K.M.; Kushner, S.R. Biochemical and physical characterization of exonuclease V from Escherichia coli. Comparison of the catalytic activities of the RecBC and RecBCD enzymes (1990), J. Biol. Chem., 265, 3447-3454.
[Boehmer 1991] Boehmer, P.E.; Emmerson, P.T. Escherichia coli RecBCD enzyme: inducible overproduction and reconstitution of the ATP-dependent deoxyribonuclease from purified subunits (1991), Gene, 102, 1-6.
[Masterson 1992] Masterson, C.; Boehmer, P.E.; McDonald, F.; Chaudhuri, S.; Hickson, I.D.; Emmerson, P.T. Reconstitution of the activities of the RecBCD holoenzyme of Escherichia coli from the purified subunits (1992), J. Biol. Chem., 267, 13564-13572.
[Eggleston 1993] Eggleston, A.K.; Kowalczykowski, S.C. Biochemical characterization of a mutant recBCD enzyme, the recB2109CD enzyme, which lacks chi-specific, but not non-specific, nuclease activity (1993), J. Mol. Biol., 231, 605-620.
[Zahrt 1997] Zahrt, T.C.; Maloy, S. Barriers to recombination between closely related bacteria: MutS and RecBCD inhibit recombination between Salmonella typhimurium and Salmonella typhi (1997), Proc. Natl. Acad. Sci. USA, 94, 9786-9791.
[Amundsen 2002] Amundsen, S.K.; Taylor, A.F.; Smith, G.R. A domain of RecC required for assembly of the regulatory RecD subunit into the Escherichia coli RecBCD holoenzyme (2002), Genetics, 161, 483-492.
[Wang 2000] Wang, J.; Chen, R.; Julin, D.A. A single nuclease active site of the Escherichia coli RecBCD enzyme catalyzes single-stranded DNA degradation in both directions (2000), J. Biol. Chem., 275, 507-513.
[Stahl 2001] Stahl, F.; Bowers, R.Jr.; Mooney, D.; Myers, R.; Stahl, M.; Thomason, L. Growth and recombination of phage l in the presence of exonuclease V from Bacillus subtilis (2001), Mol. Gen. Genet., 264, 716-723.
[Jockovich 2001] Jockovich, M.E.; Myers, R.S. Nuclease activity is essential for RecBCD recombination in Escherichia coli (2001), Mol. Microbiol., 41, 949-962.
[Chedin 2002] Chedin, F.; Kowalczykowski, S.C. A novel family of regulated helicases/nucleases from Gram-positive bacteria: insights into the initiation of DNA recombination (2002), Mol. Microbiol., 43, 823-834.
[Blanco 2001] Blanco, P.R.; Brewer, L.R.; Corzett, M.; Balhorn, R.; Yeh, Y.; Kowalczykowski, S.C.; Baskin, R.J. Processive translocation and DNA unwinding by individual RecBCD enzyme molecules (2001), Nature, 409, 374-378.
[Amundsen 2000] Amundsen, S.K.; Taylor, A.F.; Smith, G.R. The RecD subunit of the Escherichia coli RecBCD enzyme inhibits RecA loading, homologous recombination, and DNA repair (2000), Proc. Natl. Acad. Sci. USA, 97, 7399-7404.
[Sun 2006] Sun, J.Z.; Julin, D.A.; Hu, J.S. The nuclease domain of the Escherichia coli RecBCD enzyme catalyzes degradation of linear and circular single-stranded and double-stranded DNA (2006), Biochemistry, 45, 131-140.
[Singleton 2004] Singleton, M.R.; Dillingham, M.S.; Gaudier, M.; Kowalczykowski, S.C.; Wigley, D.B. Crystal structure of RecBCD enzyme reveals a machine for processing DNA breaks (2004), Nature, 432, 187-193.
[Ren 2007] Ren, B.; Kuhn, J.; Meslet-Cladiere, L.; Myllykallio, H.; Ladenstein, R. Crystallization and preliminary X-ray analysis of a RecB-family nuclease from the archaeon Pyrococcus abyssi (2007), Acta Crystallogr. Sect. F, 63, 406-408.
[Dermic 2006] Dermic, D.; Dermic, E.; Zahradka, D.; Petranovic, M.; Lers, N. gamma-Irradiated RecD overproducers become permanent recB-/C- phenocopies for extrachromosomal DNA processing due to prolonged titration of RecBCD enzyme on damaged Escherichia coli chromosome (2006), Biochimie, 88, 379-386.
[Ghatak 2006] Ghatak, A.; Julin, D.A. Kinetics of ATP-stimulated nuclease activity of the Escherichia coli RecBCD enzyme (2006), J. Mol. Biol., 361, 954-968.
[Wong 2006] Wong, C.J.; Rice, R.L.; Baker, N.A.; Ju, T.; Lohman, T.M. Probing 3-ssDNA loop formation in E. coli RecBCD/RecBC-DNA complexes using non-natural DNA: a model for "Chi" recognition complexes (2006), J. Mol. Biol., 362, 26-43.
[Seki 2008] Seki, E.; Matsuda, N.; Yokoyama, S.; Kigawa, T. Cell-free protein synthesis system from Escherichia coli cells cultured at decreased temperatures improves productivity by decreasing DNA template degradation (2008), Anal. Biochem., 377, 156-161.
[Harms 2008] Harms, K.; Wackernagel, W. The RecBCD and SbcCD DNases suppress homology-facilitated illegitimate recombination during natural transformation of Acinetobacter baylyi (2008), Microbiology, 154, 2437-2445.
[Roberts 2011] Roberts, G.; Cooper, L.; White, J.; Su, T.; Zipprich, J.; Geary, P.; Kennedy, C.; Dryden, D. An investigation of the structural requirements for ATP hydrolysis and DNA cleavage by the EcoKI type I DNA restriction and modification enzyme (2011), Nucleic Acids Res., 39, 7667-7676.
[Pavankumar 2010] Pavankumar, T.; Sinha, A.; Ray, M. All three subunits of RecBCD enzyme are essential for DNA repair and low-temperature growth in the Antarctic Pseudomonas syringae Lz4W (2010), PLoS ONE, 5, e9412.
[Choi 2014] Choi, W.; Jang, S.; Harshey, R. Mu transpososome and RecBCD nuclease collaborate in the repair of simple Mu insertions (2014), Proc. Natl. Acad. Sci. USA, 111, 14112-14117.
[Leung 2018] Leung, W.Y.; Chung, L.H.; Kava, H.W.; Murray, V. RecBCD (exonuclease V) is inhibited by DNA adducts produced by cisplatin and ultraviolet light (2018), Biochem. Biophys. Res. Commun., 495, 666-671 .
[Wilkinson 2016] Wilkinson, M.; Chaban, Y.; Wigley, D.B. Mechanism for nuclease regulation in RecBCD (2016), eLife, 5, e18227 .
[Amundsen 2019] Amundsen, S.K.; Smith, G.R. The RecB helicase-nuclease tether mediates Chi hotspot control of RecBCD enzyme (2019), Nucleic Acids Res., 47, 197-209 .
[Gurung 2020] Gurung, D.; Blumenthal, R.M. Distribution of RecBCD and AddAB recombination-associated genes among bacteria in 33 phyla (2020), Microbiology, 166, 1047-1064.